Relations of Homo sapiens LINC01232 in Comparative Toxicogenomics Database, through Pathway Commons

LINC01232 is affected by S-(1,2-dichlorovinyl)-L-cysteine [PMID 35811015]; lipopolysaccharide [PMID 35811015].